Ccdc136 (MGI:MGI:1918128)
GO-CAM causal activity model. Organism: Mus musculus.

Annotated activities:
- Ccdc136 has no recorded molecular function [GO_REF:0000015]
Other statements:
- Ccdc136 (located in mitochondrion) [PMID 18614015]